Organism: Polaromonas sp. (strain JS666 / ATCC BAA-500)

Member: D-alanine--D-alanine ligase, gene ddl (Bpro_1077), UniProt Q12EL3, EC 6.3.2.4
  2 D-alanine + ATP = D-alanyl-D-alanine + ADP + phosphate + H(+) [RHEA:11224]
  Cofactors: Mg(2+), Mn(2+)
  Location: Cytoplasm
  Evidence for the pathway: by sequence model
Member: Phospho-N-acetylmuramoyl-pentapeptide-transferase, gene mraY (Bpro_1072), UniProt Q12EL8, EC 2.7.8.13
  UDP-N-acetyl-alpha-D-muramoyl-L-alanyl-gamma-D-glutamyl-meso-2,6-diaminopimeloyl-D-alanyl-D-alanine + di-trans,octa-cis-undecaprenyl phosphate = di-trans,octa-cis-undecaprenyl diphospho-N-acetyl-alpha-D-muramoyl-L-alanyl-D-glutamyl-meso-2,6-diaminopimeloyl-D-alanyl-D-alanine + UMP [RHEA:28386]
  Cofactors: Mg(2+)
  Location: Cell inner membrane; Multi-pass membrane protein
  Evidence for the pathway: by sequence model
Member: UDP-N-acetylglucosamine 1-carboxyvinyltransferase, gene murA (Bpro_0802), UniProt Q12FD4, EC 2.5.1.7
  phosphoenolpyruvate + UDP-N-acetyl-alpha-D-glucosamine = UDP-N-acetyl-3-O-(1-carboxyvinyl)-alpha-D-glucosamine + phosphate [RHEA:18681]
  Location: Cytoplasm
  Function: Cell wall formation. Adds enolpyruvyl to UDP-N-acetylglucosamine.
  Evidence for the pathway: by sequence model
Member: UDP-N-acetylmuramate--L-alanine ligase, gene murC (Bpro_1076), UniProt Q12EL4, EC 6.3.2.8
  UDP-N-acetyl-alpha-D-muramate + L-alanine + ATP = UDP-N-acetyl-alpha-D-muramoyl-L-alanine + ADP + phosphate + H(+) [RHEA:23372]
  Location: Cytoplasm
  Function: Cell wall formation.
  Evidence for the pathway: by sequence model
Member: UDP-N-acetylmuramoylalanine--D-glutamate ligase, gene murD (Bpro_1073), UniProt Q12EL7, EC 6.3.2.9
  UDP-N-acetyl-alpha-D-muramoyl-L-alanine + D-glutamate + ATP = UDP-N-acetyl-alpha-D-muramoyl-L-alanyl-D-glutamate + ADP + phosphate + H(+) [RHEA:16429]
  Location: Cytoplasm
  Evidence for the pathway: by sequence model
Member: UDP-N-acetylglucosamine--N-acetylmuramyl-(pentapeptide) pyrophosphoryl-undecaprenol N-acetylglucosamine transferase, gene murG (Bpro_1075), UniProt Q12EL5, EC 2.4.1.227
  di-trans,octa-cis-undecaprenyl diphospho-N-acetyl-alpha-D-muramoyl-L-alanyl-D-glutamyl-meso-2,6-diaminopimeloyl-D-alanyl-D-alanine + UDP-N-acetyl-alpha-D-glucosamine = di-trans,octa-cis-undecaprenyl diphospho-[N-acetyl-alpha-D-glucosaminyl-(1->4)]-N-acetyl-alpha-D-muramoyl-L-alanyl-D-glutamyl-meso-2,6-diaminopimeloyl-D-alanyl-D-alanine + UDP + H(+) [RHEA:31227]
  Location: Cell inner membrane; Peripheral membrane protein; Cytoplasmic side
  Evidence for the pathway: by sequence model

Pathway: peptidoglycan biosynthesis (cell wall biogenesis) in Polaromonas sp. (strain JS666 / ATCC BAA-500).
